Oxidative Phosphorylation in Shigella boydii CDC 3083-94
Subsystem of iSbBS512_1146, a genome-scale metabolic model of Shigella boydii CDC 3083-94. It holds 39 reactions and 68 genes.

- ADP [cytosol] + 4 H+ [periplasm] + Phosphate [cytosol] <-> ATP [cytosol] + H2O [cytosol] + 3 H+ [cytosol]. ATP synthase (four protons for one ATP) (periplasm) (EC 3.6.3.14), encoded by ((atpF and atpE and atpB) and (atpC and atpD and atpG and atpA and atpH) and atpI) or ((atpF and atpE and atpB) and (atpC and atpD and atpG and atpA and atpH)).
- 2 H+ [cytosol] + 0.5 O2 [cytosol] + Ubiquinol-8 [cytosol] -> H2O [cytosol] + 2 H+ [periplasm] + Ubiquinone-8 [cytosol]. Cytochrome oxidase bd (ubiquinol-8: 2 protons) (periplasm), encoded by appC and appB.
- 4 H+ [cytosol] + 0.5 O2 [cytosol] + Ubiquinol-8 [cytosol] -> H2O [cytosol] + 4 H+ [periplasm] + Ubiquinone-8 [cytosol]. Cytochrome oxidase bo3 (ubiquinol-8: 4 protons) (periplasm), encoded by cyoD and cyoC and cyoB and cyoA.
- Glycerol 3-phosphate + Ubiquinone-8 -> Dihydroxyacetone phosphate + Ubiquinol-8 in the cytosol. Glycerol-3-phosphate dehydrogenase (ubiquinone-8), encoded by (glpA and glpB and glpC) or glpD.
- D-Glucose [periplasm] + H2O [periplasm] + Ubiquinone-8 [cytosol] -> D-Gluconate [periplasm] + H+ [periplasm] + Ubiquinol-8 [cytosol]. Glucose dehydrogenase (ubiquinone-8 as acceptor) (periplasm), encoded by SbBS512_E2507.
- Hydrogen [cytosol] + 2 H+ [cytosol] + Ubiquinone-8 [cytosol] -> 2 H+ [periplasm] + Ubiquinol-8 [cytosol]. Hydrogenase (ubiquinone-8: 2 protons) (periplasm), encoded by (hyaA and hyaB and hyaC) or (hybC and hybB and hybA and hyb0).
- L-Lactate + Ubiquinone-8 -> Pyruvate + Ubiquinol-8 in the cytosol. L-Lactate dehydrogenase (ubiquinone) (EC 1.1.2.3), encoded by lldD or (SbBS512_E0259 and SbBS512_E0258 and SbBS512_E0257).
- H2O + Pyruvate + Ubiquinone-8 -> Acetate + CO2 + Ubiquinol-8 in the cytosol. Pyruvate oxidase, encoded by poxB.
- D-Lactate + Ubiquinone-8 -> Pyruvate + Ubiquinol-8 in the cytosol. D-lactate dehydrogenase, encoded by dld.
- 4 H+ [cytosol] + NADH [cytosol] + Ubiquinone-8 [cytosol] -> 3 H+ [periplasm] + NAD+ [cytosol] + Ubiquinol-8 [cytosol]. NADH dehydrogenase (ubiquinone-8 & 3 protons) (periplasm) (EC 1.6.5.3), encoded by nuoN and nuoM and nuoL and nuoK and nuoJ and nuoI and nuoH and nuoG and nuoF and nuoE and nuoC and nuoB and nuoA.
- H+ + NADH + Ubiquinone-8 -> NAD+ + Ubiquinol-8 in the cytosol. NADH dehydrogenase (ubiquinone-8 ), encoded by ndh.
- H+ + NADPH + Ubiquinone-8 -> NADP+ + Ubiquinol-8 in the cytosol. NADPH Quinone Reductase (Ubiquinone-8), encoded by mdaB.
- NAD+ + NADPH -> NADH + NADP+ in the cytosol. NAD transhydrogenase (EC 1.6.1.3, 1.6.1.2, 1.6.1.1), encoded by sthA or (SbBS512_E1788 and pntA).
- 5 H+ + 3 NADH + Nitrite -> 2 H2O + 3 NAD+ + Ammonium in the cytosol. Nitrite Reductase (NADH) (EC 1.7.1.4, 1.7.1.15), encoded by nirB and nirD.
- ATP + Diphosphate <-> ADP + Inorganic triphosphate in the cytosol. Polyphosphate kinase, encoded by ppk.
- ATP + Phosphate <-> ADP + Diphosphate in the cytosol. Polyphosphate kinase, encoded by ppk.
- 2 O2 + Ubiquinol-8 -> 2 H+ + 2 Superoxide anion + Ubiquinone-8 in the cytosol. Quinol monooxygenase (Ubiquinol-8), encoded by ygiN.
- 2 H+ [periplasm] + NADH [cytosol] + NADP+ [cytosol] -> 2 H+ [cytosol] + NAD+ [cytosol] + NADPH [cytosol]. NAD(P) transhydrogenase (periplasm) (EC 1.6.1.1), encoded by SbBS512_E1788 and pntA.
- Ubiquinone-8 + Succinate -> Fumarate + Ubiquinol-8 in the cytosol. Succinate dehydrogenase (irreversible), encoded by sdhC and sdhD and sdhA and sdhB.
- H+ + NADPH + Oxidized thioredoxin -> NADP+ + Reduced thioredoxin in the cytosol. Thioredoxin reductase (NADPH) (EC 1.8.1.9, 1.6.4.5), encoded by (trx and trxB) or (trxB and SbBS512_E2954).
- Dimethyl sulfoxide + Menaquinol 8 -> Dimethyl sulfide + H2O + Menaquinone 8 in the cytosol. Dimethyl sulfoxide reductase (Menaquinol 8), encoded by ynfE and arnT and dmsB_1 and dmsC2.
- Glycerol 3-phosphate + Menaquinone 8 -> Dihydroxyacetone phosphate + Menaquinol 8 in the cytosol. Glycerol-3-phosphate dehydrogenase (menaquinone-8), encoded by glpA and glpB and glpC.
- Dimethyl sulfoxide [periplasm] + Menaquinol 8 [cytosol] -> Dimethyl sulfide [periplasm] + H2O [periplasm] + Menaquinone 8 [cytosol]. Dimethyl sulfoxide reductase (Menaquinol 8) (periplasm), encoded by torZ and torY.
- Hydrogen [cytosol] + 2 H+ [cytosol] + Menaquinone 8 [cytosol] -> 2 H+ [periplasm] + Menaquinol 8 [cytosol]. Hydrogenase (menaquinone8: 2 protons) (periplasm), encoded by (hyaA and hyaB and hyaC) or (hybC and hybB and hybA and hyb0).
- 2 H+ [cytosol] + Menaquinol 8 [cytosol] + 0.5 O2 [cytosol] -> H2O [cytosol] + 2 H+ [periplasm] + Menaquinone 8 [cytosol]. Cytochrome oxidase bd (menaquinol-8: 2 protons) (periplasm), encoded by appC and appB.
- L-Lactate + Menaquinone 8 -> Menaquinol 8 + Pyruvate in the cytosol. L-Lactate dehydrogenase (menaquinone) (EC 1.1.2.3), encoded by lldD or (SbBS512_E0259 and SbBS512_E0258 and SbBS512_E0257).
- Menaquinol 8 + 2 O2 -> 2 H+ + Menaquinone 8 + 2 Superoxide anion in the cytosol. Quinol monooxygenase (menaquinol 8), encoded by ygiN.
- H+ + Menaquinone 8 + NADH -> Menaquinol 8 + NAD+ in the cytosol. NADH dehydrogenase (menaquinone-8 & 0 protons), encoded by ndh.
- H+ + Menaquinol 8 + Trimethylamine N-oxide -> H2O + Menaquinone 8 + Trimethylamine in the cytosol. Trimethylamine N-oxide reductase (menaquinol 8), encoded by ynfE and arnT and dmsB_1 and dmsC2.
- 4 H+ [cytosol] + Menaquinone 8 [cytosol] + NADH [cytosol] -> 3 H+ [periplasm] + Menaquinol 8 [cytosol] + NAD+ [cytosol]. NADH dehydrogenase (menaquinone-8 & 3 protons) (periplasm) (EC 1.6.5.3), encoded by nuoN and nuoM and nuoL and nuoK and nuoJ and nuoI and nuoH and nuoG and nuoF and nuoE and nuoC and nuoB and nuoA.
- H+ [periplasm] + Menaquinol 8 [cytosol] + Trimethylamine N-oxide [periplasm] -> H2O [periplasm] + Menaquinone 8 [cytosol] + Trimethylamine [periplasm]. Trimethylamine N-oxide reductase (menaquinol 8) (periplasm), encoded by torZ and torY.
- H+ + Menaquinone 8 + NADPH -> Menaquinol 8 + NADP+ in the cytosol. NADPH Quinone Reductase (Menaquinone-8), encoded by mdaB.
- 2-Demethylmenaquinol 8 [cytosol] + Dimethyl sulfoxide [periplasm] -> 2-Demethylmenaquinone 8 [cytosol] + Dimethyl sulfide [periplasm] + H2O [periplasm]. Dimethyl sulfoxide reductase (Demethylmenaquinol 8) (periplasm), encoded by torZ and torY.
- 2-Demethylmenaquinone 8 + Glycerol 3-phosphate -> 2-Demethylmenaquinol 8 + Dihydroxyacetone phosphate in the cytosol. Glycerol-3-phosphate dehydrogenase (demethylmenaquinone-8) (EC 1.1.99.5), encoded by glpA and glpB and glpC.
- 2-Demethylmenaquinol 8 [cytosol] + H+ [periplasm] + Trimethylamine N-oxide [periplasm] -> 2-Demethylmenaquinone 8 [cytosol] + H2O [periplasm] + Trimethylamine [periplasm]. Trimethylamine N-oxide reductase (demethylmenaquinol 8) (periplasm), encoded by torZ and torY.
- 2-Demethylmenaquinone 8 [cytosol] + Hydrogen [cytosol] + 2 H+ [cytosol] -> 2-Demethylmenaquinol 8 [cytosol] + 2 H+ [periplasm]. Hydrogenase (Demethylmenaquinone-8: 2 protons) (periplasm) (EC 1.18.99.1), encoded by (hyaA and hyaB and hyaC) or (hybC and hybB and hybA and hyb0).
- 2-Demethylmenaquinone 8 [cytosol] + 4 H+ [cytosol] + NADH [cytosol] -> 2-Demethylmenaquinol 8 [cytosol] + 3 H+ [periplasm] + NAD+ [cytosol]. NADH dehydrogenase (demethylmenaquinone-8 & 3 protons) (periplasm) (EC 1.6.5.3), encoded by nuoN and nuoM and nuoL and nuoK and nuoJ and nuoI and nuoH and nuoG and nuoF and nuoE and nuoC and nuoB and nuoA.
- 2-Demethylmenaquinone 8 + H+ + NADH -> 2-Demethylmenaquinol 8 + NAD+ in the cytosol. NADH dehydrogenase (demethylmenaquinone-8 & 0 protons), encoded by ndh.
- 2-Demethylmenaquinone 8 + H+ + NADPH -> 2-Demethylmenaquinol 8 + NADP+ in the cytosol. NADPH Quinone Reductase (2-Demethylmenaquinone-8), encoded by mdaB.

Genes: atpF, atpE, atpB, atpC, atpD, atpG, atpA, atpH, atpI, ynfE, arnT, dmsB_1, dmsC2, torZ, torY, appC, appB, cyoD, cyoC, cyoB, cyoA, glpA, glpB, glpC, glpD, SbBS512_E2507, hyaA, hyaB, hyaC, hybC, hybB, hybA, hyb0, lldD, SbBS512_E0259, SbBS512_E0258, SbBS512_E0257, dld, ndh, nuoN, nuoM, nuoL, nuoK, nuoJ, nuoI, nuoH, nuoG, nuoF, nuoE, nuoC, nuoB, nuoA, mdaB, sthA, SbBS512_E1788, pntA, nirB, nirD, ppk, poxB, ygiN, sdhC, sdhD, sdhA, sdhB, trx, trxB, SbBS512_E2954